A biochemical reaction

[Equation]
ATP + UDP-N-acetylmuramate + L-Alanyl-gamma-D-glutamyl-meso-2,6-diaminoheptanedioate <=> ADP + Orthophosphate + UDP-N-acetylmuramoyl-L-alanyl-gamma-D-glutamyl-meso-2,6-diaminopimelate

[Compounds]
  ATP (C00002, C10H16N5O13P3)
  ADP (C00008, C10H15N5O10P2)
  Orthophosphate (C00009, H3PO4)
  UDP-N-acetylmuramate (C01050, C20H31N3O19P2)
  UDP-N-acetylmuramoyl-L-alanyl-gamma-D-glutamyl-meso-2,6-diaminopimelate (C04877, C35H55N7O26P2)
  L-Alanyl-gamma-D-glutamyl-meso-2,6-diaminoheptanedioate (C20925, C15H26N4O8)

[Substrate-product pairs]
  ATP / ADP (RC00002)
  UDP-N-acetylmuramoyl-L-alanyl-gamma-D-glutamyl-meso-2,6-diaminopimelate / L-Alanyl-gamma-D-glutamyl-meso-2,6-diaminoheptanedioate (RC00064)
  UDP-N-acetylmuramate / UDP-N-acetylmuramoyl-L-alanyl-gamma-D-glutamyl-meso-2,6-diaminopimelate (RC00141)

This reaction is UDP-N-acetylmuramate:L-alanyl-gamma-D-glutamyl-meso-2,6-diaminoheptandioate ligase.
KEGG reaction R10901

[Enzymes]
  UDP-N-acetylmuramate---L-alanyl-gamma-D-glutamyl-meso-2,6-diaminoheptanedioate ligase (EC 6.3.2.45)

[Cross-references]
  RHEA: 29566
